# TTC5
Type: protein
Organism: Homo sapiens
Identifier: Q8N0Z6
Protein name: Tetratricopeptide repeat protein 5

Targets:
1. TTC5 up-regulates the activity of EP300 by binding. PMID 15448695
2. TTC5 up-regulates the activity of JMY by binding. PMID 15448695